Pathway figure: Role of mTOR Inhibition in Preventing Resistance and Restoring Sensitivity to Hormone-Targeted and HER2-Targeted Therapies in Breast Cancer
Paper: Role of mTOR Inhibition in Preventing Resistance and Restoring Sensitivity to Hormone-Targeted and HER2-Targeted Therapies in Breast Cancer. Ingrid Mayer. Clin Adv Hematol Oncol. ;11(4):217-224. PMC3774138, F1
Text mining of the figure suggests these Homo sapiens genes: PDK1, IRS1, MAP4K3, PTEN, TSC2, TSC1, BAD, RHEB, PDCD4, EEF2K, EIF4E

Caption: 4EBP1=4E–binding protein 1; AMPK=adenosine monophosphate-activated protein kinase; ASK1=apoptosis signal-regulating kinase 1; ATP=adenosine-5’-triphosphate; BAD=BCL2-associated agonist of cell death; eEF2K= eukaryotic elongation factor-2 kinase; eIF4B=eukaryotic initiation factor 4B; eIF4E=eukaryotic initiation factor 4E; FKBP12=FK506-binding protein, 12 kD; FOXO=forkhead box O1; GDP=guanosine diphosphate; GSK3=glycogen synthase kinase 3; GTP=guanosine-5’-triphosphate; IRS1=insulin receptor substrate 1; mLST8=mTOR-associated protein, LST8 homolog; mTOR=mammalian target of rapamycin; mTORC1=mTOR complex 1; mTORC2=mTOR complex 2; PDCD4=programmed cell death 4; PDK1=phosphoinositide-dependent kinase 1; PI3K=phosphatidylinositol 3-kinase; PIP2=phosphatidylinositol (4,5) biphosphate; PIP3=phosphatidylinositol (3,4,5) triphosphate; PRAS40=proline-rich Akt substrate 40; PTEN=phosphatase and tensin homolog; Rheb=Ras homolog enriched in brain; S6=ribosomal protein S6; S6K=ribosomal protein S6 kinase; SIN1=stress-activated mitogen-activated protein kinase associated protein 1; TSC1=tuberous sclerosis complex 1; TSC2=tuberous sclerosis complex 2. Reprinted from McAuliffe PF et al. Deciphering the role of PI3K/Akt/ mTOR pathway in breast cancer biology and pathogenesis.
